Pathway figure: Exogenous RNAi-mediated gene silencing
Paper: Short non-coding RNA biology and neurodegenerative disorders: novel disease targets and therapeutics. Marc S. Weinberg, et al. Hum Mol Genet. 2009 Apr 15;18(R1):R27-R39. PMC2657944, F2

Caption: Exogenous RNAi-mediated gene silencing. RNA Pol II-derived transcripts introduce hairpin duplexes which structurally mimic mono or polycistronic pri-miRNAs which are recognized and processed by Drosha/DGCR8 into pre-miRNA-like hairpins. These hairpins are cleaved by Dicer/TRBP following export via exportin-5. The Pol II-generated U1 shRNA transcripts, which contain a 3′ terminal B-box, structurally mimic pre-miRNAs but are likely exported by the CRM1 pathway prior to Dicer/TRBP cleavage (). RNA Pol III promoters express shRNAs and long hairpin RNAs (lhRNAs) with defined 5′ and 3′ termini. U6 or H1-derived shRNAs and lhRNAs, like pre-miRNAs, consist of 2 nt 3′ overhangs and exit the nucleus via exportin-5. lhRNAs, are processed sequentially by Dicer to produce up to three siRNAs (,). tRNALys3 and tRNAVal Pol III promoters can also be used to produced tRNA–shRNAs for processing in the nucleus by 5′ and 3′ tRNA processing enzymes prior to export (,). If unprocessed by RNase ZL, tRNA–shRNAs may exit the nucleus via exportin-t (). Synthetic siRNAs or pre-miRNA mimics can be introduced as Dicer substrates (typically >25 bp duplexes) or as 19 bp duplexes for direct loading into Ago2-RISC.
